# vezatin
KEGG ortholog K25703
Symbol: VEZT

## Genes in model organisms
* Homo sapiens (human): VEZT
* Rattus norvegicus (rat): Vezt
* Schizosaccharomyces pombe (fission yeast): inp2
